VEGFC: innate immunity interactions
Curated in InnateDB. Organism: Homo sapiens.

STAT3 interacts with VEGFC (physical association; VEGFC dna). chromatin immunoprecipitation assay, B cell, peripheral blood lymphocyte, PMID 25733697